ABCD1 (Homo sapiens): relations recorded in Recon X
Pathway Commons derived these pairs by rule from the database's reactions. Any PMIDs belong to those reactions, and may not test the pair.

ABCD1 catalyses a step that follows the step catalysed by ABAT [PMID 7721088, 10407778, 14598172, 15304357]; ACAA1 [PMID 1679347, 17039367, 18854420]; ACO1 [PMID 8087205, 10419470, 14598172, 17244191, 17244192]; ACO2 [PMID 8087205, 14598172]; ACOT4 [PMID 9153233, 10092594, 10578051, 16103133, 16940157]; ACOT6 [PMID 9153233, 10092594, 10578051, 16103133, 16940157]; ACOT8 [PMID 9153233, 10092594, 10578051, 16103133, 16940157]; ACOX1 [PMID 17039367, 18854420]; ACSBG2 [PMID 16868315, 17762044, 18854420]; ACSL1 [PMID 1531127, 15292367, 17039367, 18854420]; ACSL3 [PMID 1531127, 17039367, 18854420]; ACSL5 [PMID 1531127, 17039367, 18854420]; ALDH1B1 [PMID 9866202, 10521434, 14598172, 16489927]; ALDH2 [PMID 9866202, 10521434, 14598172, 16489927]; ALDH3A2 [PMID 9866202, 10521434, 14598172, 16489927]; ALDH4A1 [PMID 454616, 2088925, 14598172, 15663181]; ALDH7A1 [PMID 9866202, 10521434, 14598172, 16489927]; ALDH9A1 [PMID 9866202, 10521434, 14598172, 16489927]; ALDOB [PMID 1735445, 1988962, 2355017, 6361812, 7892212, 17039367 and 1 more]; ALDOC [PMID 1735445, 1988962, 2355017, 6361812, 7892212, 17039367 and 1 more]; BAAT [PMID 9153233, 10092594, 10578051, 16103133, 16940157]; BCAT2 [PMID 6933702, 9165094, 14598172]; EHHADH [PMID 17039367, 18854420]; FADS2 [PMID 1834642, 8656081, 8663162, 9684854, 11500517, 11988075 and 2 more]; FASN [PMID 2669958, 4424886, 4441366, 5099217, 8329439, 10585886 and 7 more].
ABCD1 catalyses a step that follows the step catalysed by FDFT1 [PMID 656447, 3190233, 7616245, 7814412, 14598172]; FH [PMID 14598172, 16774737, 17111171, 17111172]; GLUD2 [PMID 3368458, 12324473, 14598172]; GOT2 [PMID 754189, 1973834, 3346220, 6930651, 14598172, 15189131]; HSD17B4 [PMID 17039367, 18854420]; IDH1 [PMID 9866202, 14598172, 16489927]; IDH2 [PMID 8187868, 9866202, 12234803, 14598172, 16489927]; IDH3A [PMID 10601238, 14555658, 14598172]; IDH3B [PMID 10601238, 14555658, 14598172]; IDH3G [PMID 10601238, 14555658, 14598172]; IREB2 [PMID 10419470, 14598172, 17244191, 17244192]; LDHA [PMID 4066712, 7814412, 14598172]; LDHAL6B [PMID 4066712, 7814412, 14598172]; LDHB [PMID 4066712, 7814412, 14598172]; MAN1C1 [PMID 319948, 894284, 3003502, 4436326, 5114531, 14598172]; MDH2 [PMID 9933076, 14598172, 15565635]; OAT [PMID 9514741, 14598172]; OXCT1 [PMID 10964512, 11756565, 14598172]; OXCT2 [PMID 10964512, 11756565, 14598172]; RRM1 [PMID 15907797, 17530838, 18286258]; RRM2 [PMID 15907797, 17530838, 18286258]; RRM2B [PMID 15907797, 17530838, 18286258]; SDHA [PMID 6945861, 14598172]; SDHB [PMID 6945861, 14598172]; SDHC [PMID 6945861, 14598172].
ABCD1 catalyses a step that follows the step catalysed by SDHD [PMID 6945861, 14598172]; SLC13A2 [PMID 8946005, 8967342, 12177002, 12445824, 14598172]; SLC13A5 [PMID 8946005, 8967342, 12177002, 12445824, 14598172]; SLC25A10 [PMID 4441366, 14598172]; SLC25A11 [PMID 14598172]; SLC25A21 [PMID 11083877, 14598172]; SLC27A2 [PMID 16357361, 16868315, 17495600, 17901542, 18854420]; SLC27A3 [PMID 16357361, 16868315, 17495600, 17901542, 18854420]; SLC27A4 [PMID 9, 2009, 10518211, 12856180, 16357361, 16868315 and 5 more]; SLC27A5 [PMID 16357361, 16868315, 17495600, 17901542, 18854420]; SLC27A6 [PMID 16357361, 16868315, 17495600, 17901542, 18854420]; SUCLA2 [PMID 9765291, 14598172]; SUCLG1 [PMID 9765291, 14598172]; SUCLG2 [PMID 9765291, 14598172]; TAT [PMID 1973834, 14598172]; UROD [PMID 4424886, 4441366, 5099217, 8329439, 10585886, 14598172].
ABCD1 catalyses a step that precedes the step catalysed by ACAA1 [PMID 7876265, 11124748, 11411544, 17039367, 18854420, 20558530 and 1 more]; ACO2 [PMID 10419470, 14598172, 17244191, 17244192]; ACOT2 [PMID 10092594, 17039367, 18854420]; ACOT4 [PMID 9153233, 10092594, 10578051, 16103133, 16940157]; ACOT6 [PMID 9153233, 10092594, 10578051, 16103133, 16940157]; ACOT8 [PMID 9153233, 10092594, 10578051, 16103133, 16940157, 17039367 and 1 more]; ACOX1 [PMID 7876265, 8159712, 8656081, 8663162, 11124748, 11411544 and 11 more]; ALDH1B1 [PMID 9866202, 10521434, 14598172, 16489927]; ALDH2 [PMID 9866202, 10521434, 14598172, 16489927]; ALDH3A2 [PMID 9866202, 10521434, 14598172, 16489927]; ALDH7A1 [PMID 9866202, 10521434, 14598172, 16489927]; ALDH9A1 [PMID 9866202, 10521434, 14598172, 16489927]; ALDOB [PMID 1735445, 1988962, 2355017, 6361812, 7892212, 17039367 and 1 more]; ALDOC [PMID 1735445, 1988962, 2355017, 6361812, 7892212, 17039367 and 1 more]; AMT [PMID 14598172, 15263083, 16511074]; BAAT [PMID 9153233, 10092594, 10578051, 16103133, 16940157]; BBOX1 [PMID 9753662, 14598172]; BCAT1 [PMID 6933702, 9165094, 14598172]; CPT1A [PMID 1988962, 17039367, 18854420]; CPT1B [PMID 1988962, 17039367, 18854420]; CPT1C [PMID 1988962, 17039367, 18854420]; CPT2 [PMID 1988962, 17039367, 18854420]; DLD [PMID 14598172, 15263083, 16511074]; EHHADH [PMID 17039367, 18854420]; FASN [PMID 2669958, 4424886, 4441366, 5099217, 8329439, 10585886 and 7 more].
ABCD1 catalyses a step that precedes the step catalysed by FH [PMID 14598172]; GLDC [PMID 14598172, 15263083, 16511074]; GOT1 [PMID 2225456, 3346220, 6930651, 7113743, 13948827, 14598172 and 1 more]; GPT [PMID 9866202, 11863375, 14598172, 16489927]; GPT2 [PMID 9866202, 11863375, 14598172, 16489927]; HSD17B4 [PMID 7876265, 11124748, 11411544, 17039367, 18854420, 20558530 and 1 more]; IDH2 [PMID 8187868, 12234803, 14598172]; IDH3A [PMID 10601238, 14555658, 14598172]; IDH3B [PMID 10601238, 14555658, 14598172]; IDH3G [PMID 10601238, 14555658, 14598172]; KYAT1 [PMID 8908429, 10559215, 10756023, 13357462, 14598172, 15016471]; MDH1 [PMID 9933076, 14598172, 15565635]; MDH1B [PMID 9933076, 14598172, 15565635]; ME1 [PMID 1993674, 14598172]; PIGW [PMID 14517336, 17039367, 18854420]; PLOD1 [PMID 14598172]; PLOD3 [PMID 14598172]; QDPR [PMID 14598172, 15263083, 16511074]; RRM1 [PMID 15907797, 17530838, 18286258]; RRM2 [PMID 15907797, 17530838, 18286258]; RRM2B [PMID 15907797, 17530838, 18286258]; SCD [PMID 14967823, 17039367, 18854420]; SLC13A2 [PMID 8946005, 8967342, 14598172]; SLC13A3 [PMID 10099705, 10794676, 14598172]; SLC25A10 [PMID 4441366, 14598172].
ABCD1 catalyses a step that precedes the step catalysed by SLC25A11 [PMID 14598172]; SLC25A21 [PMID 11083877, 14598172]; SLC7A9 [PMID 12739169, 14598172]; SPTLC1 [PMID 17039367, 18854420]; SPTLC2 [PMID 17039367, 18854420]; TMLHE [PMID 627563, 11431483, 11802770, 14598172]; TUBA8 [PMID 7876265, 11124748, 11411544, 17039367, 18854420, 20558530 and 1 more]; UROD [PMID 4424886, 4441366, 5099217, 8329439, 10585886, 14598172]; XDH [PMID 9866202, 10521434, 14598172, 16489927, 18484410].
ABCD1 controls transport of the chemical (15Z)-tetracosenoyl-CoA [PMID 18854420]; (4Z,7Z,10Z,13Z,16Z)-docosapentaenoyl-CoA [PMID 18854420]; (6Z,9Z,12Z,15Z)-octadecatetraenoyl-CoA; (S)-malate(2-) [PMID 14598172]; 2-oxoglutarate(2-) [PMID 14598172]; cis-aconitate(3-) [PMID 14598172]; citrate(3-) [PMID 14598172]; isocitrate(3-) [PMID 14598172]; oxalate(2-) [PMID 14598172]; palmitoyl-CoA(4-) [PMID 17039367, 18854420]; stearoyl-CoA(4-); succinate(2-) [PMID 14598172]; tetracosanoyl-CoA [PMID 17039367, 18854420].
ABCD1 is in a complex with ABCD2.